il17rd (ZFIN:ZDB-GENE-020320-5)
Organism: Danio rerio
Type: Gene Ontology causal activity model

Annotated activities:
- il17rd acts causally upstream of or within negative regulation of fibroblast growth factor receptor signaling pathway [mutant phenotype: PMID 11802165]
- il17rd acts causally upstream of or within negative regulation of MAPK cascade [mutant phenotype: PMID 11802165]
- il17rd acts causally upstream of or within dorsal/ventral pattern formation [mutant phenotype: PMID 11802165]
Other statements:
- il17rd (located in membrane) [sequence similarity: PMID 11802165]